A mathematical model

Component GEF
  values: kf2 = 1 per s, kb2 = 0 per s, kf5 = 0.0001 per um s, kb5 = 1 per s, kf7 = 1 per s, kb7 = 0 per s, kf8 = 1e-05 per um s, kb8 = 1 per s, km1 = 7.5 um, Vmax1 = 9 per s, km6 = 3.33333 um, Vmax6 = 4 per s, GEF_inact = 0.1 um, GEF = 0 um, Ca4CAM = 1 um, Gby = 1 um, CaM_GEF = 0 um, Gby_GEF = 0 um
  d(GEF_inact)/dt = PKA * Vmax1 * GEF / (km1 + GEF) + PKC * Vmax6 * GEF / (km6 + GEF) - kf2 * GEF_inact - kf7 * GEF_inact
  d(GEF)/dt = -(PKA * Vmax1 * GEF / (km1 + GEF) + PKC * Vmax6 * GEF / (km6 + GEF) - kf2 * GEF_inact - kf7 * GEF_inact) - kf5 * Ca4CAM * GEF + kb5 * CaM_GEF - kf8 * GEF * Gby + kb8 * Gby_GEF
  d(Gby)/dt = (-kf8) * GEF * Gby + kb8 * Gby_GEF
  d(CaM_GEF)/dt = (-kb5) * CaM_GEF + kf5 * GEF * Ca4CAM
  d(Ca4CAM)/dt = -((-kb5) * CaM_GEF + kf5 * GEF * Ca4CAM)
  d(Gby_GEF)/dt = -((-kf8) * GEF * Gby + kb8 * Gby_GEF)
Component GTPRAS
  values: kf12 = 0.0001 per s, kb12 = 0 per s, km9 = 0.50505 um, Vmax9 = 0.02 per s, km10 = 0.50505 um, Vmax10 = 0.02 per s, km11 = 0.50505 um, Vmax11 = 0.02 per s, km13 = 1.0104 um, Vmax13 = 10 per s, GTP_RAS = 0 um, GDP_RAS = 0.2 um
  d(GTP_RAS)/dt = (-GAP) * Vmax13 * GTP_RAS / (km13 + GTP_RAS) - kf12 * GTP_RAS + GEF_inact * Vmax10 * GDP_RAS / (km10 + GDP_RAS) + Gby_GEF * Vmax11 * GDP_RAS / (km11 + GDP_RAS) + CaM_GEF * Vmax9 * GDP_RAS / (km9 + GDP_RAS)
  d(GDP_RAS)/dt = -((-GAP) * Vmax13 * GTP_RAS / (km13 + GTP_RAS) - kf12 * GTP_RAS + GEF_inact * Vmax10 * GDP_RAS / (km10 + GDP_RAS) + Gby_GEF * Vmax11 * GDP_RAS / (km11 + GDP_RAS) + CaM_GEF * Vmax9 * GDP_RAS / (km9 + GDP_RAS))
Component GAP
  values: kf4 = 0.1 per s, kb4 = 0 per s, km3 = 3.33333 um, Vmax3 = 4 per s, GAP = 0.002 um, GAPstar = 0 um
  d(GAP)/dt = (-PKC) * Vmax3 * GAP / (km3 + GAP) + kf4 * GAPstar
  d(GAPstar)/dt = PKC * Vmax3 * GAP / (km3 + GAP) - kf4 * GAPstar
Component undefinedVariables
  values: Ca4CAM = 1 um, Gby = 1 um, PKA = 1 um, PKC = 1 um

This is Emergent properties of networks of biological signaling pathways (CellML model, repository biosimulations/biosimulations-physiome).

Publication: PMID 9888852

This particular version of the CellML model describes the RAS pathway component of the Bhalla-Iyengar model. This model is able to be solved but does not give the correct results as it is not connected to the other modules of the pathway. ValidateCellML verifies this model as valid CellML but detects unit inconsistencies.
ABSTRACT: Many distinct signaling pathways allow the cell to receive, process, and respond to information. Often, components of different pathways interact, resulting in signaling networks. Biochemical signaling networks were constructed with experimentally obtained constants and analyzed by computational methods to understand their role in complex biological processes. These networks exhibit emergent properties such as integration of signals across multiple time scales, generation of distinct outputs depending on input strength and duration, and self-sustaining feedback loops. Feedback can result in bistable behavior with discrete steady-state activities, well-defined input thresholds for transition between states and prolonged signal output, and signal modulation in response to transient stimuli. These properties of signaling networks raise the possibility that information for "learned behavior" of biological systems may be stored within intracellular biochemical reactions that comprise signaling pathways.
The original paper reference is cited below:
Emergent properties of networks of biological signaling pathways. Bhalla US, Iyengar R. Science 1999 Jan 15; 283(5400); 381-7. PubMed ID: 9888852